A biochemical reaction

[Equation]
Cycloeucalenone + NADPH + H+ <=> Cycloeucalenol + NADP+

[Compounds]
  NADPH (C00005, C21H30N7O17P3)
  NADP+ (C00006, C21H29N7O17P3)
  H+ (C00080, H)
  Cycloeucalenol (C02141, C30H50O)
  Cycloeucalenone (C22121, C30H48O)

[Substrate-product pairs]
  Cycloeucalenol / Cycloeucalenone (RC00154)

[Pathways]
  Steroid biosynthesis (map00100)
  Metabolic pathways (map01100)
  Biosynthesis of secondary metabolites (map01110)

[Modules]
  Phytosterol biosynthesis, squalene 2,3-epoxide => campesterol/sitosterol (M00917)

Name of this reaction: cycloeucalenol:NADP+ 3-oxidoreductase
KEGG reaction R12399

[Enzymes]
  3beta-hydroxysteroid 3-dehydrogenase (EC 1.1.1.270)
